Organism: Homo sapiens
Source: PhosphoSitePlus regulatory sites

Modified sites with a known effect (1):
- S942 phosphorylation: EEEDELEsGDQEDED | domain Uso1_p115_C | function: intracellular localization | note: regulates association with Golgi membrane | PMID 9478999

Protein: USO1 (USO1 vesicle transport factor)
Protein type: Motility/polarity/chemotaxis; Vesicle
UniProt: O60763
